Reaction: H2O + 3,5-Dimethylpyridyl-beta-D-galactopyranoside <-> beta-D-Galactose + 3,5-Dimethylpyridine (SABIO-RK)

Escherichia coli: beta-galactosidase (EC 3.2.1.23).
  H2O + 3,5-Dimethylpyridyl-beta-D-galactopyranoside => 3,5-Dimethylpyridine + beta-D-Galactose; rate law Michaelis-Menten; pH 7.5, 25 °C; kcat/Km(3,5-Dimethylpyridyl-beta-D-galactopyranoside) 20 M^-1 s^-1, kcat 0.029 s^-1, Km(3,5-Dimethylpyridyl-beta-D-galactopyranoside) 0.00132 ± 0.00016 M
Escherichia coli: beta-galactosidase (EC 3.2.1.23), ebgA (P06864), ebgC (P0AC73), ebgA (P06864). Source: The catalytic consequences of experimental evolution. Transition-state structure during catalysis by the evolved beta-galactosidases of Escherichia coli (ebg enzymes) changed by a single mutational event (PMID 2505746).
  H2O + 3,5-Dimethylpyridyl-beta-D-galactopyranoside => 3,5-Dimethylpyridine + beta-D-Galactose
  values for mutant epg_b, pH 7.5, 25.0 °C: Km(3,5-Dimethylpyridyl-beta-D-galactopyranoside) 0.0019 M, kcat(3,5-Dimethylpyridyl-beta-D-galactopyranoside) 0.045 s^-1